Lilium pumilum stress-responsive NAC transcription factor LpNAC17 enhances salt stress tolerance in tobacco
Lilium pumilum stress-responsive NAC transcription factor LpNAC17 enhances salt stress tolerance in tobacco. Yiping Wang, et al. Front Plant Sci. 2022;13:993841. PMC9478543, F8

Putative working model of the LpNAC17 regulatory function in the transgenic tobacco in response to salt stress treatment. Overexpression of LpNAC17 in tobacco activates the expression of stress-related genes and sodium and potassium ion balance factors, and possibly the ABA signaling pathway, leading to lower accumulation of reactive oxygen species (ROS) and higher Pn under salt stress and thus improved salt tolerance.
